Candidate Homo sapiens genes, from OCR of the figure and alias matching: CCR1

Caption: MAPK signaling (A) and plant hormone signal transduction (B) pathways in response to fluopyram in soybean seedling 5 days after planting. KEGG pathway analysis was conducted using ShinyGO () with a FDR<0.05 cutoff.
Paper: Fluopyram activates systemic resistance in soybean. Leonardo F. Rocha, et al. Front Plant Sci. 2022;13:1020167. PMC9638427, F6
Pathway figure: Fluopyram activates systemic resistance in soybean
